Borcs5 mouse PMID:32553155
Organism: Mus musculus
Type: Gene Ontology causal activity model
Gene products: Borcs5

Activities:
1. activity of Borcs5 [mutant phenotype: PMID 32553155]
   occurs in: axon [PMID 32553155]
   is causally upstream of or within organelle transport along microtubule [mutant phenotype: PMID 32553155]
2. activity of Borcs5 [mutant phenotype: PMID 32553155]
   occurs in: lysosome [PMID 32553155]
   is causally upstream of or within organelle transport along microtubule [mutant phenotype: PMID 32553155]
3. activity of Borcs5 [mutant phenotype: PMID 32553155]
   occurs in: hippocampal neuron [PMID 32553155]
   is causally upstream of or within organelle transport along microtubule [mutant phenotype: PMID 32553155]
4. activity of Borcs5 [mutant phenotype: PMID 32553155]
   is causally upstream of or within nervous system development [mutant phenotype: PMID 32553155]